Organism: Pseudomonas paraeruginosa PA7
EC: 6.3.4.2
Copies in the complex: 4

Function
Catalyzes the ATP-dependent amination of UTP to CTP with either L-glutamine or ammonia as the source of nitrogen. Regulates intracellular CTP levels through interactions with the four ribonucleotide triphosphates.

Reactions catalysed
Uridine triphosphate + L-Glutamine + Water + Adenosine triphosphate => Adenosine diphosphate + Hydrogen Ion + Phosphate + L-Glutamic acid + Cytidine triphosphate

Enzyme or complex: CTP synthase (pyrG, UniProt A6V1F1)